A drug

Properties
* Formula: C21H30O4S
* Exact mass: 378.1865
* Mol weight: 378.53

Efficacy
* Anti-inflammatory, Glucocorticoid receptor agonist

Targets
* NR3C1 (GR)

Pathways of the targets
* Neuroactive ligand-receptor interaction (hsa04080)

Class
* Anti-inflammatory
* DG01955  Corticosteroid
* DG02068  Glucocorticoid

The drug described above: Tixocortol (INN)
KEGG drug D08610

Classification
* Anatomical Therapeutic Chemical (ATC) classification > A ALIMENTARY TRACT AND METABOLISM > A07 ANTIDIARRHEALS, INTESTINAL ANTIINFLAMMATORY/ANTIINFECTIVE AGENTS > A07E INTESTINAL ANTIINFLAMMATORY AGENTS > A07EA Corticosteroids acting locally > A07EA05 Tixocortol
* Anatomical Therapeutic Chemical (ATC) classification > R RESPIRATORY SYSTEM > R01 NASAL PREPARATIONS > R01A DECONGESTANTS AND OTHER NASAL PREPARATIONS FOR TOPICAL USE > R01AD Corticosteroids > R01AD07 Tixocortol
* Drug groups > Anti-inflammatory > DG01955  Corticosteroid > DG02068  Glucocorticoid > DG00096  Tixocortol
* Target-based classification of drugs > Nuclear receptors > Estrogen like receptors > 3-Ketosteroid receptor > NR3C1 (GR)

Comment
* ATC code: A07EA05 R01AD07
* Chemical structure group: DG00096

Cross-references
* CAS: 61951-99-3
* PubChem: 96025294
* ChEBI: 63560
* LigandBox: D08610
* J-GLOBAL: J18.528K
